L-aspartate biosynthesis

Organisms with evidence: Escherichia coli K-12 substr. MG1655, Homo sapiens
Source: MetaCyc

Reactions in order:
1. oxaloacetate + L-glutamate <=> L-aspartate + 2-oxoglutarate (EC 2.6.1.1; ASPAMINOTRANS-RXN)
   enzyme: aspartate aminotransferase [Pseudoalteromonas haloplanktis], encoded by aspC (Q3IED5)
   enzyme: aspartate transaminase [Rattus norvegicus], encoded by Got1 (P13221)
   enzyme: aspartate aminotransferase [Sus scrofa], encoded by GOT1 (P00503); cofactors: pyridoxal 5'-phosphate; inhibited by glutarate, maleate, succinate, adipate; located in cytosol
   enzyme: aspartate transaminase [Panicum miliaceum], encoded by AAT3 (Q43305); located in mitochondrion
   enzyme: aspartate aminotransferase [Methanocaldococcus jannaschii], encoded by serC (MJ0959)
   enzyme: aspartate aminotransferase [Saccharomyces cerevisiae], encoded by AAT2 (YLR027C); cofactors: pyridoxal 5'-phosphate
   enzyme: aspartate aminotransferase [Homo sapiens], encoded by GOT1 (P17174); located in cytosol
   enzyme: aspartate aminotransferase [Sulfolobus solfataricus], encoded by aspB-2 (SSO0897); cofactors: pyridoxal 5'-phosphate; inhibited by sodium tetrahydridoborate
   enzyme: aspartate transaminase [Escherichia coli], encoded by aspC (b0928); cofactors: pyridoxal 5'-phosphate; inhibited by (S)-4-amino-4,5-dihydro-2-thiophenecarboxylate, maleate (competitive), 2-methylaspartate (allosteric); located in cytosol
   enzyme: aspartate aminotransferase, gene not recorded

Genes (7): aspC, Got1, GOT1, AAT3, serC, AAT2, aspB-2

Identifier: ASPARTATESYN-PWY
Synonyms: L-aspartate biosynthesis and degradation
Pathway class: L-aspartate Biosynthesis
Part of: superpathway of L-aspartate and L-asparagine biosynthesis; aspartate superpathway; superpathway of L-isoleucine biosynthesis I; superpathway of L-methionine biosynthesis (by sulfhydrylation); superpathway of L-methionine biosynthesis (transsulfuration); Methanobacterium thermoautotrophicum biosynthetic metabolism; superpathway of L-threonine biosynthesis
Linked pathways: L-aspartate -> L-homoserine biosynthesis -> NAD de novo biosynthesis I -> Amino Acid Biosynthesis -> phosphopantothenate biosynthesis I; oxaloacetate -> TCA cycle I (prokaryotic)
Expected taxonomic range: Archaea; Eukaryota; Bacteria

Summary:
L-aspartate is synthesized from and degraded to oxaloacetate, an intermediate of the TCA cycle I (prokaryotic), by a reversible transamination reaction with L-glutamate (for the degradation of aspartate, see L-aspartate degradation I). This pathway is common in both prokaryotes and eukaryotes, and provides a link between amino acid and carbohydrate metabolism.

oxaloacetate, which is consumed in this pathway, is replenished from the TCA cycle I (prokaryotic) and from the pyruvate carboxylase reaction in both bacteria and eukaryotes, and from phosphoenolpyruvate carboxylase in some bacteria [Gottschalk86].

In Escherichia coli K-12 the aspartate aminotransferase, PLP-dependent, encoded by the aspC gene, is the principal transaminase that catalyzes this reaction, although tyrosine aminotransferase, which is encoded by tyrB, also catalyzes it. Null mutations in aspC do not confer aspartate auxotrophy, while null mutations in both aspC and tyrB do.

In addition to being a constituent of proteins, L-aspartate is also a precursor for the biosynthesis of many other compounds including L-lysine, L-threonine, L-methionine and NAD+ (see aspartate superpathway).

Approximately 27 % of Escherichia coli K-12 nitrogen flows through L-aspartate.
